SynGO synapse annotation of Rps10
Organism: Mus musculus
Type: Gene Ontology causal activity model
Rationale: 14/5/2018 Pim rule: NAS_CPLX_2 rationale: Polyribosomes are present in dendritic spines (PMID:12165474, electron microscopy). The ribosome is the central holoenzyme in the process of "translation (GO:0006412)". RS10 is a generally accepted constituent of the ribosome that together with other ribosomal subunits contributes to the intrinsic activity of the ribosomal complex.. No functions of RS10 are known independent from the ribosomal complex. Inference to term "translation (GO:0006412)" occurs_in "postsynapse (GO:0098794:)" is trivial. C_ref CC: PMID:12165474 (dendritic spine head) P_inf CC: SynGO ID #3204 P_inf CC additional: - Biesemann et al.(2014), PMID:24413018, TableS1, prep:synapse - Collins et al.(2006), PMID:16635246, consensus, prep:psd - Distler et al.(2014), PMID:25211037, Table S1, prep:synapse Complex membership: RS10 protein is a fixed member of the 40S ribosomal subunit complex. - Shown in crystal structure (PMID:28138070, see Fig.1, name: es10) - GO annotations to "structural constituent of ribosome (GO:0003735)" (ISO and IEA). Experimental description: "In-depth protein profiling of the postsynaptic density from mouse hippocampus using data-independent acquisition proteomics."

Annotated activities:
1. activity of Rps10 [author statement without traceable support: PMID 25211037]
   part of: translation at postsynapse [PMID 25211037]

Gene products: Rps10